Gut microbiota and their metabolites on HCC progression
Emerging insights into the gut microbiota as a key regulator of immunity and response to immunotherapy in hepatocellular carcinoma. Siqi Ren, et al. Front Immunol. 2025;16(NA). PMC11893557, F1

Effects of gut microbiota and their metabolites on HCC progression. (A) In HCC patients, the abundance of butyrate-producing bacteria is reduced. Butyrate supplementation activates calcium signaling pathways in HCC tumor cells, disrupting calcium homeostasis and increasing ROS production, ultimately inhibiting HCC tumor cells proliferation and migration. (B) Depletion of gut microbiota leads to increased tryptophan levels, which activate the aromatic hydrocarbon receptor. This activation suppresses SREBP2 expression, thereby inhibiting HCC development. (C) Acetate produced by Bifidobacterium pseudolongum binds to GPR43 receptors on HCC tumor cells, activating GPR43 and inhibiting the IL-6/JAK1/STAT3 signaling pathway, thus impeding MASLD-HCC progression. (D) The valeric acid produced by Lactobacillus acidophilus binds to the liver cell surface receptor GPR41/43, thereby exerting inhibitory effects on Rho-GTPase signaling and suppressing the development of MASLD-HCC. (E) EPP intervention increases the abundance of propionic and butyric acid-producing gut microbiota. This increase effectively inhibited the leakage of LPS, which subsequently led to the inhibition of the TLR4/NF-κB pathway of HCC tumor cells and further reduced the expression of IL-16 and MMP-2, ultimately destroying HCC tumor cells survival

Automatic matches of the figure's words to Homo sapiens gene names (unchecked): HYCC1, SREBF2, FECH, EPX, IRF6, TLR4, NFKB1, MMP2, IL6, FFAR2, FFAR3, SOAT1, STAT1, STAT2, STAT3, STAT4, STAT6, STAT5A, STAT5B
